CYBB (cytochrome b-245, beta polypeptide)
Signalling relations curated in SPIKE. Organism: Homo sapiens.

Upstream: SPI1 regulates (effect not stated) CYBB by transcription regulation [Voo 1999, PMID 10233904]
Interacts with: NCF2 (IP) [PMID 16189514]; CYBA (IP) [PMID 16189514]